Caption: Folate biosynthetic pathway. Red boxes highlight the enzymes considered essential in the three analysed models.
Paper: A Genome-Scale Metabolic Model for the Human Pathogen Candida Parapsilosis and Early Identification of Putative Novel Antifungal Drug Targets. Romeu Viana, et al. Genes (Basel). 2022 Feb;13(2):303. PMC8871546, F3
Pathway figure: Genome-Scale Metabolic Model for the Human Pathogen Candida Parapsilosis and Early Identification of Putative Novel Antifungal Drug Targets
